Curated chemical-gene interactions, Comparative Toxicogenomics Database
Organism: Rattus norvegicus

Interactions in context:
- CYP3A2 protein affects the metabolism of the compound (PMID 15799453)
- CYP3A23-3A1 protein affects the metabolism of the compound (PMID 15799453)

Compound: territrem B (MeSH C040405)
